EC 2.7.1.40: pyruvate kinase (BRENDA) (part 8 of 17)
Reaction: ATP + pyruvate = ADP + phosphoenolpyruvate
Function in Arabidopsis thaliana: evolution (14 putative pyruvate kinase genes are encoded by the Arabidopsis thaliana genome. Determination of five cytosol-localized pyruvate kinases, out of the fourteen putative pyruvate kinase genes encoded by the Arabidopsis thaliana genome, phylogenetic analysis. The five identified cytosolic pyruvate kinase isoforms adjust the carbohydrate flux through the glycolytic pathway in Arabidopsis thaliana, by distinct regulatory qualities, such as individual expression pattern as well as dissimilar responsiveness to allosteric effectors and enzyme subgroup association) [Wulfert 2020]; the isozymes cPK1-5 show positive, synergistic effects when mixed [Wulfert 2020]; physiological function (cytosolic PK is a key player in energy allocation, as it generates ATP in the cytosol, supplies pyruvate to the TCA cycle and thereby drives mitochondrial ATP synthesis. The cytosolic pyruvate kinase (cPK) represents a key glycolytic enzyme by catalyzing phosphate transfer from phosphoenolpyruvate (PEP) to ADP for the synthesis of ATP. Besides its important functions in cellular energy homeostasis, the activity of cytosolic pyruvate kinase underlies tight regulation, for instance by allosteric effectors, that impact stability of its quaternary structure. The five identified cytosolic pyruvate kinase isoforms adjust the carbohydrate flux through the glycolytic pathway in Arabidopsis thaliana, by distinct regulatory qualities, such as individual expression pattern as well as dissimilar responsiveness to allosteric effectors and enzyme subgroup association) [Wulfert 2020]; physiological function (cytosolic PK is a key player in energy allocation, as it generates ATP in the cytosol, supplies pyruvate to the TCA cycle and thereby drives mitochondrial ATP synthesis. The cytosolic pyruvate kinase (cPK) represents a key glycolytic enzyme by catalyzing phosphate transfer from phosphoenolpyruvate (PEP) to ADP for the synthesis of ATP. Besides its important functions in cellular energy homeostasis, the activity of cytosolic pyruvate kinase underlies tight regulation, for instance by allosteric effectors, that impact stability of its quaternary structure. The five identified cytosolic pyruvate kinase isoforms adjust the carbohydrate flux through the glycolytic pathway in Arabidopsis thaliana, by distinct regulatory qualities, such as individual expression pattern as well as dissimilar responsiveness to allosteric effectors and enzyme subgroup association. Spatial distribution of glycolytic enzymes within the cell constitutes a further point of regulation, since enzymes may localize at sites of demand for glycolytic intermediates) [Wulfert 2020]
Expression in Arabidopsis thaliana: up-regulated (the cytosolic PKs are induced in response to cold treatment. cPK1 and cPK2 expression is induced, whereas cPK3 transcript levels are not altered. The strongest induction upon cold treatment is found for the isogenes cPK4 and cPK5) [Wulfert 2020]
Localisation in Arabidopsis thaliana: plastid [Andre 2007]; cytosol (determination of five cytosol-localized pyruvate kinases, out of the fourteen putative pyruvate kinase genes encoded by the Arabidopsis thaliana genome, expression analysis, overview) [Wulfert 2020]
Source tissue in Arabidopsis thaliana: seed [Andre 2007]; cotyledon [Wulfert 2020]; leaf [Wulfert 2020]; leaf (vasculature and mesophyll of rosette leaves) [Wulfert 2020]; leaf (young, vasculature and mesophyll of rosette leaves) [Wulfert 2020]; mesophyll cell [Wulfert 2020]; isozyme localization analysis revealing an isoform-specific expression pattern for the five cytosolic enzymes, subject to plant tissue and developmental stage. Cytosolic pyruvate kinase genes are expressed in a tissue-specific and developmental-specific manner. cPK1 promoter GUS lines display strong staining in the shoot apical meristem and in the basal part of young leaves. The cPK1 promoter leads to broadly abundant GUS activity in roots and leaves of seedlings from the first day on [Wulfert 2020]; isozyme localization analysis revealing an isoform-specific expression pattern for the five cytosolic enzymes, subject to plant tissue and developmental stage. Cytosolic pyruvate kinase genes are expressed in a tissue-specific and developmental-specific manner. cPK4-promoter plants expression is observed from the first day on in the entire root and the leaf vasculature, and later in hydathodes and at the sides of emerging leaf buds [Wulfert 2020]; isozyme localization analysis revealing an isoform-specific expression pattern for the five cytosolic enzymes, subject to plant tissue and developmental stage. Cytosolic pyruvate kinase genes are expressed in a tissue-specific and developmental-specific manner. Expression of cPK5 starts later and is mainly restricted to the cotyledon, leaf and root vasculature [Wulfert 2020]; isozyme localization analysis revealing an isoform-specific expression pattern for the five cytosolic enzymes, subject to plant tissue and developmental stage. Cytosolic pyruvate kinase genes are expressed in a tissue-specific and developmental-specific manner. The cPK2 promoter shows broadly abundant GUS signals only at later stages, cPK2 promoter GUS expression does not initiate in the rosette axis until ten days after germination [Wulfert 2020]; isozyme localization analysis revealing an isoform-specific expression pattern for the five cytosolic enzymes, subject to plant tissue and developmental stage. Cytosolic pyruvate kinase genes are expressed in a tissue-specific and developmental-specific manner. The cPK3 promoter shows broadly abundant GUS signals only at later stages. The cPK3 promoter-induced expression is restricted to the root tip and is already visible on the first day after germination. From the third day on, the signal becomes abundant in the entire root and is also observed in the leaf axis and spatial related trichomes [Wulfert 2020]
Source tissue in Arabidopsis thaliana: root [Wulfert 2020]; root (root tip) [Wulfert 2020]; seedling [Wulfert 2020]; shoot [Wulfert 2020]
Variants in Arabidopsis thaliana: K314L (no increased activity at pH 7.0) [Andre 2007]; K325L (no increased activity at pH 7.0) [Andre 2007]; K344L (no increased activity at pH 7.0) [Andre 2007]
Subunits in Arabidopsis thaliana: octamer (4 * 60000 + 4 * 57000, gel filtration) [Andre 2007]
Molecular weight in Arabidopsis thaliana: 57000 Da (4 * 60000 + 4 * 57000, gel filtration) [Andre 2007]; 60000 Da (4 * 60000 + 4 * 57000, gel filtration) [Andre 2007]; 463000 Da (gel filtration) [Andre 2007]; 476000 Da (gel filtration) [Andre 2007]
pH optimum in Arabidopsis thaliana: 8 [Andre 2007]; 7.5 (assay at) [Wulfert 2020]
Temperature optimum in Arabidopsis thaliana: 25 °C (assay at) [Wulfert 2020]
Thermal stability in Arabidopsis thaliana: 50-55 °C (completely inactivated after 3 min of incubation at 50 to 55°C) [Andre 2007]
Cloning in Arabidopsis thaliana: expressed in Escherichia coli [Andre 2007]; gene at2g36580, phylogenetic tree of Arabidopsis thaliana isozymes, recombinant expression of YFP-tagged isozymes in in Nicotiana benthamiana leaf cells via Agrobacterium tumefaciens-mediated transformation, recombinant expression of N-terminally His5-tagged enzyme in Escherichia coli [Wulfert 2020]; gene at3g52990, phylogenetic tree of Arabidopsis thaliana isozymes, recombinant expression of YFP-tagged isozymes in in Nicotiana benthamiana leaf cells via Agrobacterium tumefaciens-mediated transformation, recombinant expression of N-terminally His5-tagged enzyme in Escherichia coli [Wulfert 2020]; gene at5g08570, phylogenetic tree of Arabidopsis thaliana isozymes, recombinant expression of YFP-tagged isozymes in in Nicotiana benthamiana leaf cells via Agrobacterium tumefaciens-mediated transformation, recombinant expression of N-terminally His5-tagged enzyme in Escherichia coli [Wulfert 2020]; gene at5g56350, phylogenetic tree of Arabidopsis thaliana isozymes, recombinant expression of YFP-tagged isozymes in in Nicotiana benthamiana leaf cells via Agrobacterium tumefaciens-mediated transformation, recombinant expression of N-terminally His5-tagged enzyme in Escherichia coli [Wulfert 2020]; gene at5g63680, phylogenetic tree of Arabidopsis thaliana isozymes, recombinant expression of YFP-tagged isozymes in in Nicotiana benthamiana leaf cells via Agrobacterium tumefaciens-mediated transformation, recombinant expression of N-terminally His5-tagged enzyme in Escherichia coli [Wulfert 2020]
Purification in Arabidopsis thaliana: Ni-NTA resin chromatography [Andre 2007]; recombinant N-terminally His5-tagged enzyme from Escherichia coli by nickel affinity chromatography and desalting gel filtration [Wulfert 2020]
Names used in Arabidopsis thaliana: PK-alphabeta1 [Andre 2007]; PK-alphabeta2 [Andre 2007]; PKp [Andre 2007]; CPK [Wulfert 2020]; CPK1 [Wulfert 2020]; cPK2 [Wulfert 2020]; cPK3 [Wulfert 2020]; cPK4 [Wulfert 2020]; cPK5 [Wulfert 2020]; cytosolic pyruvate kinase [Wulfert 2020]

Protein in Oryctolagus cuniculus: studied in [Schmidt-Base 1991, Guy 1986, Kayne 1973, Ramirez-Silva 2003, Herman 2009a, Herman 2009b, Herman 2009c, Murakami 2009, Urness 2013, Prasannan 2013, Li 2012, Ou 2010, Boehme 2013, Strumilo 2015]; PKM (P11974) [Williams 2006, Lee 2008a, Gao 2008]
Natural substrates and products in Oryctolagus cuniculus: ADP + phosphoenolpyruvate -> ATP + pyruvate [Lee 2008a, Boehme 2013]; ATP + pyruvate -> ADP + phosphoenolpyruvate [Urness 2013, Prasannan 2013, Strumilo 2015]; ATP + pyruvate <=> ADP + phosphoenolpyruvate [Li 2012, Ou 2010]; TDP + phosphoenolpyruvate -> TTP + pyruvate (product: 95% yield) [Boehme 2013]
Substrates and products in Oryctolagus cuniculus: ADP + phosphoenolpyruvate -> ATP + pyruvate [Schmidt-Base 1991, Guy 1986, Kayne 1973, Williams 2006, Herman 2009a, Herman 2009b, Herman 2009c, Murakami 2009]; specificity overview [Kayne 1973]; ADP + phosphoenolpyruvate -> ATP + pyruvate (100% activity with ADP) [Gao 2008]; dADP + phosphoenolpyruvate -> dATP + pyruvate (9.9% activity compared to ADP) [Gao 2008]; dCDP + phosphoenolpyruvate -> dCTP + pyruvate (0.082% activity compared to ADP) [Gao 2008]; dGDP + phosphoenolpyruvate -> dGTP + pyruvate (1.82% activity compared to ADP) [Gao 2008]; dTDP + phosphoenolpyruvate -> dTTP + pyruvate (0.035% activity compared to ADP) [Gao 2008]; the recombinant enzyme shows the following range in its substrate specificity: ADP>dADP>dGDP>dCDP>TDP [Boehme 2013]
Cofactors in Oryctolagus cuniculus: ADP [Williams 2006, Lee 2008a, Herman 2009a, Herman 2009b, Herman 2009c, Murakami 2009, Gao 2008, Li 2012, Ou 2010]; ATP [Urness 2013, Prasannan 2013, Li 2012, Ou 2010]
Metals and ions in Oryctolagus cuniculus: Mn2+ (enzyme-bound) [Schmidt-Base 1991]; Mg2+ [Guy 1986]; K+ (in aqueous media, muscle pyruvate kinase is highly selective for K+ over Na+. Dimethylsulfoxide favors the partition of K+ and Na+ into the monovalent and divalent cation binding sites of the enzyme. The kinetics of the enzyme at subsaturating concentrations of activators show that K+ and Mg2+ exhibit high selectivity for their respective cation binding sites, whereas when Na+ substitutes K+, Na+ and Mg2+ bind with high affinity to their incorrect sites. The ratio of the affnities of Mg2+ and K+ for the monovalent cation binding site is close to 200. For Na+ and Mg2+ this ratio is approximately 20. The data suggest that K+ induces conformational changes that prevent the binding of Mg2+ to the monovalent cation binding site) [Ramirez-Silva 2003]; Mg2+ (kinetics of the enzyme at subsaturating concentrations of activators show that K+ and Mg2+ exhibit high selectivity for their respective cation binding sites, whereas when Na+ substitutes K+, Na+ and Mg2+ bind with high affinity to their incorrect sites. The ratio of the affinities of Mg2+ and K+ for the monovalent cation binding site is close to 200. For Na+ and Mg2+ this ratio is approximately 20) [Ramirez-Silva 2003]; Na+ (in aqueous media, muscle pyruvate kinase is highly selective for K+ over Na+. Dimethylsulfoxide favors the partition of K+ and Na+ into the monovalent and divalent cation binding sites of the enzyme. The kinetics of the enzyme at subsaturating concentrations of activators show that K+ and Mg2+ exhibit high selectivity for their respective cation binding sites, whereas when Na+ substitutes K+, Na+ and Mg2+ bind with high affinity to their incorrect sites. The ratio of the affnities of Mg2+ and K+ for the monovalent cation binding site is close to 200. For Na+ and Mg2+ this ratio is approximately 20. The data suggest that K+ induces conformational hanges that prevent the binding of Mg2+ to the monovalent cation binding site) [Ramirez-Silva 2003]; Mg2+ (required for activity) [Williams 2006]; Mg2+ (essential for activity) [Lee 2008a]; Mg2+ (addition of Mg2+ protects the enzyme completely from the ferrous ion-mediated inactivation) [Murakami 2009]; Mg2+ (required) [Urness 2013, Li 2012, Ou 2010]; K+ (binds at the active site) [Prasannan 2013]; Mn2+ (required, binds at the active site) [Prasannan 2013]; K+ (K+ is directly involved in the acquisition of the active conformation and movement of the B domain of the enzyme) [Li 2012]
Metals and ions in Oryctolagus cuniculus: interaction of three Trp residues, Tr157, Trp481, and Trp514, with activating cations, overview. The majority of changes in tryptophan fluorescence signal from PK induced by the binding of activating cations come from Trp157. Interactions with Mg2+ and K+ lead to more exposed tryptophan residues of PK while interactions with phosphoenolpyruvate and ADP decrease solvent accessibility of the tryptophan residues [Li 2012]; K+ (required) [Ou 2010]; enzyme spectra in the absence and presence of activating cations, overview [Ou 2010]; K+ (necessary for full enzymatic activity) [Boehme 2013]; Mg2+ (necessary for full enzymatic activity) [Boehme 2013]
Activators (+) in Oryctolagus cuniculus: D-fructose-1,6-bisphosphate [Lee 2008a]
Inhibitors (-) in Oryctolagus cuniculus: Procion blue MX-R (triazine dye, kinetics, ADP or ADP plus Mg2+ protect, not Mg2+ alone) [Guy 1986]; L-phenylalanine (allosterical inhibitor) [Williams 2006]; not inhibited by propionic acid, N-methyl-L-alanine, N-formyl-L-alanine, N-acetyl-L-alanine, 3 phenylpropionic acid, N-methyl-L-phenylalanine, N-formyl-L-phenylalanine, N-acetyl-L-phenylalanine, and N,N-dimethylphenylalanine [Williams 2006]; L-Phe [Lee 2008a, Herman 2009a, Herman 2009b, Herman 2009c]; ascorbate (treatment of rabbit muscle pyruvate kinase with 10 mM ascorbate causes an inactivation with the cleavage of peptide bond. The inactivation or fragmentation of the enzyme is prevented by addition of Mg2+, catalase, and mannitol, but ADP and PEP the substrates do not show any effect) [Murakami 2009]; FeSO4 (treatment of rabbit muscle pyruvate kinase with 0.02 mM FeSO4 causes an inactivation with the cleavage of peptide bond. The inactivation or fragmentation of the enzyme is prevented by addition of Mg2+, catalase, and mannitol, but ADP and PEP the substrates do not show any effect) [Murakami 2009]; L-phenylalanine (the carboxyl group of phosphoenolpyruvate is responsible for energetic coupling with Phe binding in the allosteric sites) [Urness 2013]; replacing the carboxyl group of the substrate with a methyl alcohol or removing the phosphate altogether greatly reduces substrate affinity. Removal of the carboxyl group is the only modification tested that removes the ability to allosterically reduce the level of Phe binding. Requirement for monovalent and divalent cations for allosteric inhibition [Urness 2013]; alanine is a nonallosteric analogue of phenylalanine, it binds competitively with phenylalanine but elicits a negligible allosteric inhibition, i.e., a negligible reduction in the affinity of the muscle enzyme for the substrate, phosphoenolpyruvate [Prasannan 2013]; phenylalanine (allosteric inhibitor, regions of pyruvate kinase important for allosteric regulation by phenylalanine, H/D exchange mass spectrometry, overview) [Prasannan 2013]; interactions with Mg2+ and K+ lead to more exposed tryptophan residues of PK while interactions with phosphoenolpyruvate and ADP decrease solvent accessibility of the tryptophan residues [Li 2012]; phenylalanine (allosteric inhibitor) [Li 2012]; L-phenylalanine (acts as an allosteric inhibitor of muscle isozyme and induces the enzyme to exist in multiple conformations by locking it in an expanded or asymmetric conformation, which is contrary effect to that of phosphoenolpyruvate binding) [Ou 2010]
Inhibitors (-) in Oryctolagus cuniculus: Co2+ [Boehme 2013]; Cu2+ [Boehme 2013]; Mn2+ [Boehme 2013]; Ni2+ [Boehme 2013]; ATP [Strumilo 2015]
IC50 in Oryctolagus cuniculus: 2 mM for ATP (enzyme from heart, at pH 7.4 and 30°C) [Strumilo 2015]; 5 mM for ATP (enzyme from skeletal muscle, at pH 7.4 and 30°C) [Strumilo 2015]
KM in Oryctolagus cuniculus: kinetics overview [Kayne 1973]; 0.073 mM for phosphoenolpyruvate (recombinant enzyme, at pH 7.4 and 37°C) [Boehme 2013]; 0.076 mM for phosphoenolpyruvate (native enzyme, at pH 7.4 and 37°C) [Boehme 2013]; 0.357 mM for ADP (native enzyme, at pH 7.4 and 37°C) [Boehme 2013]; 0.365 mM for ADP (recombinant enzyme, at pH 7.4 and 37°C) [Boehme 2013]
Function in Oryctolagus cuniculus: physiological function (required role of the active site in allosteric regulation involving substrate binding, requirement for monovalent and divalent cations, overview) [Urness 2013]; allosteric mechanism of rM1-PYK, overview [Prasannan 2013]; movement of the B domain is essential for the catalytic reaction. Rotation of the B domain in the opening of the cleft between domains B and A induced by the binding of activating cations allows substrates to bind, whereas substrate binding shifts the rotation of the B domain in the closure of the cleft. The enzyme exhibits a more dynamic structure after binding of activating metal ions and substrates, whereas binding of Phe decreases the dynamics [Li 2012]; physiological function (catalytic allosteric mechanism, overview) [Li 2012]; catalysis by muscle pyruvate kinase involves domain movements and conformational changes induced by activating cations and its substrates. Fluorescence acrylamide quenching analyses reveal that interactions with Mg2+ and K+ lead to a more exposed active site of the enzyme while interactions with phosphoenolpyruvate and ADP decrease solvent accessibility of the active site, overview [Ou 2010]
Source tissue in Oryctolagus cuniculus: muscle [Schmidt-Base 1991, Guy 1986, Ramirez-Silva 2003, Williams 2006, Lee 2008a, Herman 2009a, Herman 2009b, Herman 2009c, Murakami 2009, Gao 2008, Urness 2013, Prasannan 2013, Li 2012, Ou 2010, Boehme 2013]; cell culture [Kayne 1973]; muscle (skeletal) [Kayne 1973]; brain [Williams 2006]; kidney [Lee 2008a]; heart [Strumilo 2015]; skeletal muscle [Strumilo 2015]
Variants in Oryctolagus cuniculus: S240P (the mutant exhibits steady-state kinetic behavior that indicates that it is more responsive to regulation by effectors) [Lee 2008a]; T340M (the mutant is half as active as the wild type enzyme) [Lee 2008a]; W157A (site-directed mutagenesis, Trp157 is located in domain B and close to the active site) [Li 2012]; W481A/W514A (site-directed mutagenesis, Trp481 and Trp514 are located in domain C and close to the Y-interface) [Li 2012]
Subunits in Oryctolagus cuniculus: structure overview [Kayne 1973]; tetramer [Kayne 1973]; homotetramer [Lee 2008a]; homotetramer (crystal structure) [Prasannan 2013]; homotetramer (structure of muscle isozyme homotetramer and of the four monomers with Y-interface and Z-interface, each monomer consists of the N-terminal domain, domain A, domain B, and domain C, overview) [Li 2012]; homotetramer (secondary and tertiary structure of muscle isozyme homotetramer and the four monomers with three tryptophans Trp157, Trp481, and Trp514, and bound Mg2+ and K+ per monomer, each monomer consists of the N-terminal domain, domain A, domain B, and domain C, overview) [Ou 2010]; homodimer (2 * 29495, MALDI-TOF spectrometry) [Boehme 2013]
Molecular weight in Oryctolagus cuniculus: overview [Kayne 1973]; 250000 Da (muscle) [Kayne 1973]; 57900 Da (native enzyme, MALDI-TOF mass spectrometry) [Murakami 2009]; 58000 Da (recombinant enzyme, gel filtration) [Boehme 2013]; 59000 Da (native enzyme, gel filtration) [Boehme 2013]
pH optimum in Oryctolagus cuniculus: 7.5 (assay at) [Li 2012, Ou 2010]; 7.4-7.8 [Boehme 2013]; 7 [Strumilo 2015]
pH range in Oryctolagus cuniculus: 8-9.5 [Williams 2006]
Temperature optimum in Oryctolagus cuniculus: 23 °C (assay at) [Li 2012]; 23 °C (aassay at) [Ou 2010]; 37 °C [Boehme 2013]; 44 °C [Strumilo 2015]
Thermal stability in Oryctolagus cuniculus: 50-52 °C (50% loss of activity after 10 min at 50-52°C) [Strumilo 2015]
Storage in Oryctolagus cuniculus: -20°C, with 50% (v/v) glycerol, 72 h, no loss of activity [Boehme 2013]; 30°C, 100 mM KH2PO4 with 100 mM Mg2+, 72 h, 70% loss of activity [Boehme 2013]; 37°C, 100 mM KH2PO4 with 100 mM Mg2+, 72 h, 95% loss of activity [Boehme 2013]
Crystal structure in Oryctolagus cuniculus: high-resolution X-ray analysis, EPR-measurements [Schmidt-Base 1991]; hanging drop vapour diffusion method using 60 mM succinate (pH 5.5), 5.8 mM sodium pyruvate, 2.4 mM MnCl2, 450 mM KCl, and a range of 18 to 20% PEG 8000 [Williams 2006]
Cloning in Oryctolagus cuniculus: expression of wild-type and mutant enzymes in Escherichia coli strain BL21 [Li 2012]; expressed in Escherichia coli BL21(DE3) cells [Boehme 2013]
Purification in Oryctolagus cuniculus: partially purified enzyme preparations from various organisms: overview [Kayne 1973]; recombinant wild-type and mutant enzymes in Escherichia coli strain BL21 [Li 2012]; Ni-IDA affinity column chromatography, and gel filtration [Boehme 2013]; ammonium sulfate precipitation and gel filtration [Strumilo 2015]
Names used in Oryctolagus cuniculus: M1-PYK [Williams 2006, Urness 2013]; RMPK [Herman 2009a, Herman 2009b, Herman 2009c]; rM1-PYK [Prasannan 2013]; M1-PK [Boehme 2013]; pyruvate phosphotransferase [Boehme 2013]; M1-PK (isoform) [Strumilo 2015]; phosphoenolpyruvate: ADP phosphotransferase [Strumilo 2015]

Protein in Geobacillus stearothermophilus: studied in [Sakai 1986, Suzuki 2005, Sakai 2005]; pyk (Q02499) [Suzuki 2008]
Reaction and mechanism in Geobacillus stearothermophilus: ATP + pyruvate = ADP + phosphoenolpyruvate (allosteric enzyme: homotropic) [Sakai 1986]
Substrates and products in Geobacillus stearothermophilus: ADP + phosphoenolpyruvate -> ATP + pyruvate (no positive cooperativity for ADP) [Sakai 1986]; ADP + phosphoenolpyruvate -> ATP + pyruvate (best nucleoside diphosphate substrate) [Sakai 1986]; ADP + phosphoenolpyruvate -> ATP + pyruvate (positive cooperativity for phosphoenolpyruvate) [Sakai 1986]; CDP + phosphoenolpyruvate -> CTP + pyruvate (poor substrate) [Sakai 1986]; CDP + phosphoenolpyruvate -> CTP + pyruvate (less effective than ADP) [Sakai 1986]; epsilon-ADP + phosphoenolpyruvate -> ? (poor substrate) [Sakai 1986]; GDP + phosphoenolpyruvate -> GTP + pyruvate (less effective than ADP) [Sakai 1986]; IDP + phosphoenolpyruvate -> ITP + pyruvate (less effective than ADP) [Sakai 1986]; broad specificity for nucleoside diphosphates [Sakai 1986]; allosteric enzyme: homotropic [Sakai 1986]; UDP + phosphoenolpyruvate -> UTP + pyruvate (less effective than ADP) [Sakai 1986]; ADP + phosphoenolpyruvate -> ATP + pyruvate [Suzuki 2005, Sakai 2005]
Cofactors in Geobacillus stearothermophilus: AMP (allosteric effector) [Sakai 1986]; CMP (activation) [Sakai 1986]; CMP (allosteric) [Sakai 1986]; GDP (activation) [Sakai 1986]; GDP (allosteric) [Sakai 1986]; GMP (activation) [Sakai 1986]; GMP (allosteric) [Sakai 1986]; ADP [Suzuki 2005, Sakai 2005]; AMP [Suzuki 2005]
Metals and ions in Geobacillus stearothermophilus: Ca2+ (not) [Sakai 1986]; Co2+ (can replace Mg2+) [Sakai 1986]; Co2+ (requirement) [Sakai 1986]; K+ (requirement) [Sakai 1986]; Mg2+ (requirement) [Sakai 1986]; Mn2+ (requirement) [Sakai 1986]; Mn2+ (can partially replace Mg2+) [Sakai 1986]; no activation by Sr2+ [Sakai 1986]; no activation by Cu2+, Ni2+ [Sakai 1986]; Na+ (can poorly replace K+) [Sakai 1986]; NH4+ (requirement) [Sakai 1986]; NH4+ (can replace K+) [Sakai 1986]
Activators (+) in Geobacillus stearothermophilus: 3-phosphoglycerate (slight activation) [Sakai 1986]; D-fructose 1,6-diphosphate (not) [Sakai 1986]; D-glucose 1-phosphate (not) [Sakai 1986]; D-glucose 6-phosphate (activation) [Sakai 1986]; D-ribose 5-phosphate (activation) [Sakai 1986]; D-ribose 5-phosphate [Suzuki 2005]; not activated by fructose 1,6-bisphosphate [Suzuki 2005]; D-ribose 5-phosphate (0.1 mM, allosteric activator) [Sakai 2005]; AMP wild-type, A0.5 value 0.013 mM [Suzuki 2008]; D-ribose 5-phosphate wild-type, A0.5 value 0.0075 mM [Suzuki 2008]
Inhibitors (-) in Geobacillus stearothermophilus: ADP (at high concentrations; substrate inhibition) [Sakai 1986]; Ca2+ [Sakai 1986]; Cu2+ [Sakai 1986]; Mg2+ (free form) [Sakai 1986]; Ni2+ [Sakai 1986]; phosphate [Sakai 1986]; Sr2+ [Sakai 1986]
KM in Geobacillus stearothermophilus: 0.113 mM for phosphoenolpyruvate (mutant enzyme C9S/C268S, in the presence of 0.1 mM ribose 5'-phosphate, in 50 mM imidazole-HCl buffer, pH 7.2, 50 mM KCl, 7 mM MgCl2, 0.12 mM NADH, 0.02 mg/ml lactate dehydrogenase, 2 mM PEP, and 4 mM ADP, at 30°C) [Sakai 2005]; 0.186 mM for phosphoenolpyruvate (wild type enzyme, in the presence of 0.1 mM ribose 5'-phosphate, in 50 mM imidazole-HCl buffer, pH 7.2, 50 mM KCl, 7 mM MgCl2, 0.12 mM NADH, 0.02 mg/ml lactate dehydrogenase, 2 mM PEP, and 4 mM ADP, at 30°C) [Sakai 2005]
kcat in Geobacillus stearothermophilus: 1736 s-1 for phosphoenolpyruvate (mutant enzyme C9S/C268S, in the presence of 0.1 mM ribose 5'-phosphate, in 50 mM imidazole-HCl buffer, pH 7.2, 50 mM KCl, 7 mM MgCl2, 0.12 mM NADH, 0.02 mg/ml lactate dehydrogenase, 2 mM PEP, and 4 mM ADP, at 30°C) [Sakai 2005]; 3204 s-1 for phosphoenolpyruvate (wild type enzyme, in the presence of 0.1 mM ribose 5'-phosphate, in 50 mM imidazole-HCl buffer, pH 7.2, 50 mM KCl, 7 mM MgCl2, 0.12 mM NADH, 0.02 mg/ml lactate dehydrogenase, 2 mM PEP, and 4 mM ADP, at 30°C) [Sakai 2005]
Specific activity in Geobacillus stearothermophilus: 333 µmol/min/mg (pH 7.2, 30°C) [Sakai 1986]; 555 units/mg, wild type enzyme, at 30°C [Sakai 2005]
Source tissue in Geobacillus stearothermophilus: cell culture [Sakai 1986]
Post-translational modification in Geobacillus stearothermophilus: no glycoprotein [Sakai 1986]
Variants in Geobacillus stearothermophilus: W416F/V435W (high affinity for phosphoenolpyruvate compared to the wild-type enzyme, but its saturation curve is still sigmoidal and hyperbolic in the presence of allosteric activators) [Suzuki 2005]; C9S/C268S (75% activity of the wild-type enzyme) [Sakai 2005]; C9S/C268S/K221C (10000 times less active than the wild type enzyme) [Sakai 2005]; K221C (10000 to 100000 times less active than the wild-type enzyme) [Sakai 2005]; K221D (10000 to 100000 times less active than the wild-type enzyme) [Sakai 2005]; K221L (10000 to 100000 times less active than the wild-type enzyme) [Sakai 2005]; K221R (10000 to 100000 times less active than the wild-type enzyme) [Sakai 2005]; C9S/C268S crystallization data [Suzuki 2008]; H425A the A0.5 values for H425A are increased 8.0- and 60fold for D-ribose 5-phosphate and AMP [Suzuki 2008]; V435E about fourfold increase in A0.5 values for D-ribose 5-phosphate compared with that of the wild-type enzyme. The A0.5 values for AMP and the S0.5 values are essentially identical [Suzuki 2008]; V435K about fourfold increase in A0.5 values for D-ribose 5-phosphate compared with that of the wild-type enzyme. The A0.5 values for AMP and the S0.5 values are essentially identical [Suzuki 2008]; V435R about fourfold increase in A0.5 values for D-ribose 5-phosphate compared with that of the wild-type enzyme. The A0.5 values for AMP and the S0.5 values are essentially identical [Suzuki 2008]
Subunits in Geobacillus stearothermophilus: tetramer (4 * 62000-64000, SDS-PAGE) [Sakai 1986]; tetramer crystallization data [Suzuki 2008]
Molecular weight in Geobacillus stearothermophilus: amino acid composition [Sakai 1986]; 242000 Da (sedimentation analysis) [Sakai 1986]; 250000 Da (gel filtration) [Sakai 1986]
pH optimum in Geobacillus stearothermophilus: 6.8 (60°C) [Sakai 1986]; 7.2 (30°C) [Sakai 1986]
pH range in Geobacillus stearothermophilus: 5.5-7.4 (60°C, about half-maximal activity at pH 5.5 and pH 7.4) [Sakai 1986]; 6.4-8.2 (30°C, about half-maximal activity at pH 6.4 and pH 8.2) [Sakai 1986]
Temperature optimum in Geobacillus stearothermophilus: 30 °C (assay at) [Sakai 1986]
pH stability in Geobacillus stearothermophilus: 5 (below, inactivation within a few days, 4°C) [Sakai 1986]
Thermal stability in Geobacillus stearothermophilus: 25 °C (in 25 mM Tris-HCl buffer, pH 7.5, 50 mM KCl, 5 mM MgCl2, 50% ethylene glycol, inactivation within a few days) [Sakai 1986]; 65 °C (above, rapid inactivation, in the presence of 10 mM MgCl2: t1/2: more than 30 min, 50 mM KCl protects slightly, not phosphoenolpyruvate) [Sakai 1986]; 70 °C (5 min, inactivation, t1/2: 1 min) [Sakai 1986]
Storage in Geobacillus stearothermophilus: -20°C, in 25 mM Tris-HCl buffer, pH 7.5, 50 mM KCl, 5 mM MgCl2, 50% ethylene glycol, at least 2 years [Sakai 1986]; 25°C, in 25 mM Tris-HCl buffer, pH 7.5, 50 mM KCl, 5 mM MgCl2, 50% ethylene glycol, inactivation within a few days [Sakai 1986]; 4°C, in 25 mM Tris-HCl buffer, pH 7.5, 50 mM KCl, 5 mM MgCl2, 50% ethylene glycol, at least 2 years, at pH-values below 5, inactivation within a few days [Sakai 1986]
Crystal structure in Geobacillus stearothermophilus: hanging and sitting drop vapour diffusion methods [Suzuki 2005]; mutant C9S/C268S, 2.4 A resolution. Crystal belongs to space group P6222. Enzyme is a homotetramer, a sulfate ion is bound in a pocket in the effector-binding C domain [Suzuki 2008]
Cloning in Geobacillus stearothermophilus: expressed in Escherichia coli strain PB25 [Suzuki 2005]; expressed in Escherichia coli XL-1 Blue cells [Sakai 2005]; expression in Escherichia coli [Suzuki 2008]
Purification in Geobacillus stearothermophilus: no isozymes [Sakai 1986]; Butyl-Toyopearl 650S chromatography and Resource Q column chromatography [Suzuki 2005]; Butyl-Toyopearl 650S column chromatography and MonoQ HR10/10 column chromatography [Sakai 2005]
Renaturation in Geobacillus stearothermophilus: dialysis against 0.2 M Tris-HCl, pH 8.6, containing 1 mM EDTA and 0.05 mM dithiothreitol, after denaturation with 4 M guanidine hydrochloride [Sakai 2005]
Names used in Geobacillus stearothermophilus: phosphoenolpyruvate kinase [Sakai 2005]

References:
[Schmidt-Base 1991] Schmidt-Base, K.; Buchbinder, J.L.; Reed, G.H.; Rayment, I. Crystallization and preliminary analysis of enzyme-substrate complexes of pyruvate kinase from rabbit muscle (1991), Proteins Struct. Funct. Genet., 11, 153-157.
[Guy 1986] Guy, E.C.; Giles, I.G. Studies on the inhibition of type-M pyruvate kinase by the triazine dye ProcionBlue MX-R (1986), Biochem. Soc. Trans., 14, 152.
[Kayne 1973] Kayne, F.J. Pyruvate kinase (1973), The Enzymes,3rd Ed. (Boyer,P. D. ,ed. ), 8, 353-382.
[Sakai 1986] Sakai, H.; Suzuki, K.; Imahori, K. Purification and properties of pyruvate kinase from Bacillus stearothermophilus (1986), J. Biochem., 99, 1157-1167.
[Ramirez-Silva 2003] Ramirez-Silva, L.; Oria-Hernandez, J. Selectivity of pyruvate kinase for Na+ and K+ in water/dimethylsulfoxide mixtures (2003), Eur. J. Biochem., 270, 2377-2385.
[Suzuki 2005] Suzuki, K.; Ito, S.; Shimizu-Ibuka, A.; Sakai, H. Crystallization and preliminary X-ray analysis of pyruvate kinase from Bacillus stearothermophilus (2005), Acta Crystallogr. Sect. F, 61, 759-761.
[Williams 2006] Williams, R.; Holyoak, T.; McDonald, G.; Gui, C.; Fenton, A.W. Differentiating a ligands chemical requirements for allosteric interactions from those for protein binding. Phenylalanine inhibition of pyruvate kinase (2006), Biochemistry, 45, 5421-5429.
[Sakai 2005] Sakai, H. Mutagenesis of the active site lysine 221 of the pyruvate kinase from Bacillus stearothermophilus (2005), J. Biochem., 137, 141-145.
[Andre 2007] Andre, C.; Froehlich, J.E.; Moll, M.R.; Benning, C. A heteromeric plastidic pyruvate kinase complex involved in seed oil biosynthesis in Arabidopsis (2007), Plant Cell, 19, 2006-2022.
[Suzuki 2008] Suzuki, K.; Ito, S.; Shimizu-Ibuka, A.; Sakai, H. Crystal structure of pyruvate kinase from Geobacillus stearothermophilus (2008), J. Biochem., 144, 305-312.
[Lee 2008a] Lee, J.C. Modulation of allostery of pyruvate kinase by shifting of an ensemble of microstates (2008), Acta Biochim. Biophys. Sin., 40, 663-669.
[Herman 2009a] Herman, P.; Lee, J.C. Functional energetic landscape in the allosteric regulation of muscle pyruvate kinase. 1. Calorimetric study (2009), Biochemistry, 48, 9448-9455.
[Herman 2009b] Herman, P.; Lee, J.C. Functional energetic landscape in the allosteric regulation of muscle pyruvate kinase. 2. Fluorescence study (2009), Biochemistry, 48, 9456-9465.
[Herman 2009c] Herman, P.; Lee, J.C. Functional energetic landscape in the allosteric regulation of muscle pyruvate kinase. 3. Mechanism (2009), Biochemistry, 48, 9466-9470.
[Murakami 2009] Murakami, K.; Tsubouchi, R.; Fukayama, M.; Qiao, S.; Yoshino, M. Iron-dependent oxidative inactivation with affinity cleavage of pyruvate kinase (2009), Biol. Trace Elem. Res., 130, 31-38.
[Gao 2008] Gao, S.; Bao, J.; Gu, X.; Xin, X.; Chen, C.; Ryu, D. Substrate promiscuity of pyruvate kinase on various deoxynucleoside diphosphates for synthesis of deoxynucleoside triphosphates (2008), Enzyme Microb. Technol., 43, 455-459.
[Urness 2013] Urness, J.M.; Clapp, K.M.; Timmons, J.C.; Bai, X.; Chandrasoma, N.; Buszek, K.R.; Fenton, A.W. Distinguishing the chemical moiety of phosphoenolpyruvate that contributes to allostery in muscle pyruvate kinase (2013), Biochemistry, 52, 1-3.
[Prasannan 2013] Prasannan, C.B.; Villar, M.T.; Artigues, A.; Fenton, A.W. Identification of regions of rabbit muscle pyruvate kinase important for allosteric regulation by phenylalanine, detected by H/D exchange mass spectrometry (2013), Biochemistry, 52, 1998-2006.
[Li 2012] Li, F.; Yu, T.; Zhao, Y.; Yu, S. Probing the catalytic allosteric mechanism of rabbit muscle pyruvate kinase by tryptophan fluorescence quenching (2012), Eur. Biophys. J., 41, 607-614.
[Ou 2010] Ou, Y.; Tao, W.; Zhang, Y.; Wu, G.; Yu, S. The conformational change of rabbit muscle pyruvate kinase induced by activating cations and its substrates (2010), Int. J. Biol. Macromol., 47, 228-232.
[Boehme 2013] Boehme, C.; Bieber, F.; Linnemann, J.; Breitling, R.; Lorkowski, S.; Reissmann, S. Chemical and enzymatic characterization of recombinant rabbit muscle pyruvate kinase (2013), Biol. Chem., 394, 695-701.
[Strumilo 2015] Strumilo, S.; Tylicki, A. Dissimilar properties of pyruvate kinase from rabbit and hare muscle (2015), J. Evol. Biochem. Physiol., 51, 117-121.
[Wulfert 2020] Wulfert, S.; Schilasky, S.; Krueger, S. Transcriptional and biochemical characterization of cytosolic pyruvate kinases in Arabidopsis thaliana (2020), Plants (Basel), 9, 353 .